Fatty acid biosynthesis in Helicobacter pylori (strain ATCC 700392 / 26695) (Campylobacter pylori)

Class: Lipid metabolism

Member: Acyl carrier protein, gene acpP (HP_0559), UniProt P56464
  Location: Cytoplasm
  Function: Carrier of the growing fatty acid chain in fatty acid biosynthesis.
  Evidence for the pathway: by sequence model
Member: Beta-ketoacyl-[acyl-carrier-protein] synthase III, gene fabH (HP_0202), UniProt O24994, EC 2.3.1.180
  malonyl-[ACP] + acetyl-CoA + H(+) = 3-oxobutanoyl-[ACP] + CO2 + CoA [RHEA:12080]
  Location: Cytoplasm
  Evidence for the pathway: by sequence model
Member: Enoyl-[acyl-carrier-protein] reductase [NADH] FabI, gene fabI (HP_0195), UniProt O24990, EC 1.3.1.9
  a 2,3-saturated acyl-[ACP] + NAD(+) = a (2E)-enoyl-[ACP] + NADH + H(+) [RHEA:10240]
  Function: Catalyzes the reduction of a carbon-carbon double bond in an enoyl moiety that is covalently linked to an acyl carrier protein (ACP). Involved in the elongation cycle of fatty acid which are used in the lipid metabolism (By similarity).
